Mmp17 (MGI:MGI:1346076)
GO-CAM causal activity model. Organism: Mus musculus.

Annotated activities:
- Mmp17 acts causally upstream of or within kidney development (occurs in papillary duct) [PMID 25348153]
- Mmp17 acts causally upstream of or within drinking behavior [PMID 25348153]